MMP2 (Homo sapiens): relations recorded in PhosphoSitePlus

MMP2 has its phosphorylation controlled by PRKCA [PMID 17435175].